Cmk2 function in the feedback regulation of calcium/calcineurin signaling pathway
The protein kinase Cmk2 negatively regulates the calcium/calcineurin signalling pathway and expression of calcium pump genes PMR1 and PMC1 in budding yeast. Huihui Xu, et al. Cell Commun Signal. 2019;17:7. PMC6341702, F5

Mode of Cmk2 function in the feedback regulation of calcium/calcineurin signaling pathway. In response to high levels of extracellular calcium, Ca2+ enters the cell through unknown pathways, and both calcineurin and Crz1 are activated to induce expression of target genes including CMK2, RCN1, PMR1 and PMC1 []. Arrows indicate activation, and T bars represent inhibition. A dashed line means that more data is needed to confirm

Candidate Homo sapiens genes, from OCR of the figure and alias matching: PPP3CC, PPP3R2, PPP3R1, PPP3CB, RCN2, PPP3CA, VCX, RCN1
